4-(5-benzo(1,3)dioxol-5-yl-4-pyridin-2-yl-1H-imidazol-2-yl)benzamide (part 114 of 119)
Homo sapiens, Comparative Toxicogenomics Database, MeSH C459179

- [NOG protein co-treated with Valproic Acid co-treated with dorsomorphin co-treated with 4-(5-benzo(1,3)dioxol-5-yl-4-pyridin-2-yl-1H-imidazol-2-yl)benzamide] results in increased expression of SOX8 mRNA (PMID 27188386)
- [NOG protein co-treated with Valproic Acid co-treated with dorsomorphin co-treated with 4-(5-benzo(1,3)dioxol-5-yl-4-pyridin-2-yl-1H-imidazol-2-yl)benzamide] results in increased expression of SP110 mRNA (PMID 27188386)
- [NOG protein co-treated with Valproic Acid co-treated with dorsomorphin co-treated with 4-(5-benzo(1,3)dioxol-5-yl-4-pyridin-2-yl-1H-imidazol-2-yl)benzamide] results in increased expression of SP140L mRNA (PMID 27188386)
- [NOG protein co-treated with Valproic Acid co-treated with dorsomorphin co-treated with 4-(5-benzo(1,3)dioxol-5-yl-4-pyridin-2-yl-1H-imidazol-2-yl)benzamide] results in increased expression of SP2-AS1 mRNA (PMID 27188386)
- [NOG protein co-treated with Valproic Acid co-treated with dorsomorphin co-treated with 4-(5-benzo(1,3)dioxol-5-yl-4-pyridin-2-yl-1H-imidazol-2-yl)benzamide] results in increased expression of SP6 mRNA (PMID 27188386)
- [NOG protein co-treated with Valproic Acid co-treated with dorsomorphin co-treated with 4-(5-benzo(1,3)dioxol-5-yl-4-pyridin-2-yl-1H-imidazol-2-yl)benzamide] results in increased expression of SPAG1 mRNA (PMID 27188386)
- [NOG protein co-treated with Valproic Acid co-treated with dorsomorphin co-treated with 4-(5-benzo(1,3)dioxol-5-yl-4-pyridin-2-yl-1H-imidazol-2-yl)benzamide] results in increased expression of SPATA13 mRNA (PMID 27188386)
- [NOG protein co-treated with Valproic Acid co-treated with dorsomorphin co-treated with 4-(5-benzo(1,3)dioxol-5-yl-4-pyridin-2-yl-1H-imidazol-2-yl)benzamide] results in increased expression of SPECC1 mRNA (PMID 27188386)
- [NOG protein co-treated with Valproic Acid co-treated with dorsomorphin co-treated with 4-(5-benzo(1,3)dioxol-5-yl-4-pyridin-2-yl-1H-imidazol-2-yl)benzamide] results in increased expression of SPEF2 mRNA (PMID 27188386)
- [NOG protein co-treated with Valproic Acid co-treated with dorsomorphin co-treated with 4-(5-benzo(1,3)dioxol-5-yl-4-pyridin-2-yl-1H-imidazol-2-yl)benzamide] results in increased expression of SPHK1 mRNA (PMID 27188386)
- [NOG protein co-treated with Valproic Acid co-treated with dorsomorphin co-treated with 4-(5-benzo(1,3)dioxol-5-yl-4-pyridin-2-yl-1H-imidazol-2-yl)benzamide] results in increased expression of SPINK1 mRNA (PMID 27188386)
- [NOG protein co-treated with Valproic Acid co-treated with dorsomorphin co-treated with 4-(5-benzo(1,3)dioxol-5-yl-4-pyridin-2-yl-1H-imidazol-2-yl)benzamide] results in increased expression of SPINK2 mRNA (PMID 27188386)
- [NOG protein co-treated with Valproic Acid co-treated with dorsomorphin co-treated with 4-(5-benzo(1,3)dioxol-5-yl-4-pyridin-2-yl-1H-imidazol-2-yl)benzamide] results in increased expression of SPINT1 mRNA (PMID 27188386)
- [NOG protein co-treated with Valproic Acid co-treated with dorsomorphin co-treated with 4-(5-benzo(1,3)dioxol-5-yl-4-pyridin-2-yl-1H-imidazol-2-yl)benzamide] results in increased expression of SPIRE1 mRNA (PMID 27188386)
- [NOG protein co-treated with Valproic Acid co-treated with dorsomorphin co-treated with 4-(5-benzo(1,3)dioxol-5-yl-4-pyridin-2-yl-1H-imidazol-2-yl)benzamide] results in increased expression of SPMIP8 mRNA (PMID 27188386)
- [NOG protein co-treated with Valproic Acid co-treated with dorsomorphin co-treated with 4-(5-benzo(1,3)dioxol-5-yl-4-pyridin-2-yl-1H-imidazol-2-yl)benzamide] results in increased expression of SPMIP9 mRNA (PMID 27188386)
- [NOG protein co-treated with Valproic Acid co-treated with dorsomorphin co-treated with 4-(5-benzo(1,3)dioxol-5-yl-4-pyridin-2-yl-1H-imidazol-2-yl)benzamide] results in increased expression of SPOCK1 mRNA (PMID 27188386)
- [NOG protein co-treated with Valproic Acid co-treated with dorsomorphin co-treated with 4-(5-benzo(1,3)dioxol-5-yl-4-pyridin-2-yl-1H-imidazol-2-yl)benzamide] results in increased expression of SPOCK3 mRNA (PMID 27188386)
- [NOG protein co-treated with Valproic Acid co-treated with dorsomorphin co-treated with 4-(5-benzo(1,3)dioxol-5-yl-4-pyridin-2-yl-1H-imidazol-2-yl)benzamide] results in increased expression of SPP1 mRNA (PMID 27188386)
- [NOG protein co-treated with Valproic Acid co-treated with dorsomorphin co-treated with 4-(5-benzo(1,3)dioxol-5-yl-4-pyridin-2-yl-1H-imidazol-2-yl)benzamide] results in increased expression of SPPL2A mRNA (PMID 27188386)
- [NOG protein co-treated with Valproic Acid co-treated with dorsomorphin co-treated with 4-(5-benzo(1,3)dioxol-5-yl-4-pyridin-2-yl-1H-imidazol-2-yl)benzamide] results in increased expression of SPRYD7 mRNA (PMID 27188386)
- [NOG protein co-treated with Valproic Acid co-treated with dorsomorphin co-treated with 4-(5-benzo(1,3)dioxol-5-yl-4-pyridin-2-yl-1H-imidazol-2-yl)benzamide] results in increased expression of SPSB4 mRNA (PMID 27188386)
- [NOG protein co-treated with Valproic Acid co-treated with dorsomorphin co-treated with 4-(5-benzo(1,3)dioxol-5-yl-4-pyridin-2-yl-1H-imidazol-2-yl)benzamide] results in increased expression of SPTLC3 mRNA (PMID 27188386)
- [NOG protein co-treated with Valproic Acid co-treated with dorsomorphin co-treated with 4-(5-benzo(1,3)dioxol-5-yl-4-pyridin-2-yl-1H-imidazol-2-yl)benzamide] results in increased expression of SPTSSB mRNA (PMID 27188386)
- [NOG protein co-treated with Valproic Acid co-treated with dorsomorphin co-treated with 4-(5-benzo(1,3)dioxol-5-yl-4-pyridin-2-yl-1H-imidazol-2-yl)benzamide] results in increased expression of SPX mRNA (PMID 27188386)
- [NOG protein co-treated with Valproic Acid co-treated with dorsomorphin co-treated with 4-(5-benzo(1,3)dioxol-5-yl-4-pyridin-2-yl-1H-imidazol-2-yl)benzamide] results in increased expression of SQOR mRNA (PMID 27188386)
- [NOG protein co-treated with Valproic Acid co-treated with dorsomorphin co-treated with 4-(5-benzo(1,3)dioxol-5-yl-4-pyridin-2-yl-1H-imidazol-2-yl)benzamide] results in increased expression of SRGAP1 mRNA (PMID 27188386)
- [NOG protein co-treated with Valproic Acid co-treated with dorsomorphin co-treated with 4-(5-benzo(1,3)dioxol-5-yl-4-pyridin-2-yl-1H-imidazol-2-yl)benzamide] results in increased expression of SRGAP2 mRNA (PMID 27188386)
- [NOG protein co-treated with Valproic Acid co-treated with dorsomorphin co-treated with 4-(5-benzo(1,3)dioxol-5-yl-4-pyridin-2-yl-1H-imidazol-2-yl)benzamide] results in increased expression of SRPX mRNA (PMID 27188386)
- [NOG protein co-treated with Valproic Acid co-treated with dorsomorphin co-treated with 4-(5-benzo(1,3)dioxol-5-yl-4-pyridin-2-yl-1H-imidazol-2-yl)benzamide] results in increased expression of SRRM4 mRNA (PMID 27188386)
- [NOG protein co-treated with Valproic Acid co-treated with dorsomorphin co-treated with 4-(5-benzo(1,3)dioxol-5-yl-4-pyridin-2-yl-1H-imidazol-2-yl)benzamide] results in increased expression of SRSF6 mRNA (PMID 27188386)
- [NOG protein co-treated with Valproic Acid co-treated with dorsomorphin co-treated with 4-(5-benzo(1,3)dioxol-5-yl-4-pyridin-2-yl-1H-imidazol-2-yl)benzamide] results in increased expression of SS18 mRNA (PMID 27188386)
- [NOG protein co-treated with Valproic Acid co-treated with dorsomorphin co-treated with 4-(5-benzo(1,3)dioxol-5-yl-4-pyridin-2-yl-1H-imidazol-2-yl)benzamide] results in increased expression of SSR1 mRNA (PMID 27188386)
- [NOG protein co-treated with Valproic Acid co-treated with dorsomorphin co-treated with 4-(5-benzo(1,3)dioxol-5-yl-4-pyridin-2-yl-1H-imidazol-2-yl)benzamide] results in increased expression of SSU72 mRNA (PMID 27188386)
- [NOG protein co-treated with Valproic Acid co-treated with dorsomorphin co-treated with 4-(5-benzo(1,3)dioxol-5-yl-4-pyridin-2-yl-1H-imidazol-2-yl)benzamide] results in increased expression of ST14 mRNA (PMID 27188386)
- [NOG protein co-treated with Valproic Acid co-treated with dorsomorphin co-treated with 4-(5-benzo(1,3)dioxol-5-yl-4-pyridin-2-yl-1H-imidazol-2-yl)benzamide] results in increased expression of ST6GALNAC3 mRNA (PMID 27188386)
- [NOG protein co-treated with Valproic Acid co-treated with dorsomorphin co-treated with 4-(5-benzo(1,3)dioxol-5-yl-4-pyridin-2-yl-1H-imidazol-2-yl)benzamide] results in increased expression of ST8SIA1 mRNA (PMID 27188386)
- [NOG protein co-treated with Valproic Acid co-treated with dorsomorphin co-treated with 4-(5-benzo(1,3)dioxol-5-yl-4-pyridin-2-yl-1H-imidazol-2-yl)benzamide] results in increased expression of ST8SIA3 mRNA (PMID 27188386)
- [NOG protein co-treated with Valproic Acid co-treated with dorsomorphin co-treated with 4-(5-benzo(1,3)dioxol-5-yl-4-pyridin-2-yl-1H-imidazol-2-yl)benzamide] results in increased expression of ST8SIA4 mRNA (PMID 27188386)
- [NOG protein co-treated with Valproic Acid co-treated with dorsomorphin co-treated with 4-(5-benzo(1,3)dioxol-5-yl-4-pyridin-2-yl-1H-imidazol-2-yl)benzamide] results in increased expression of STAM2 mRNA (PMID 27188386)
- [NOG protein co-treated with Valproic Acid co-treated with dorsomorphin co-treated with 4-(5-benzo(1,3)dioxol-5-yl-4-pyridin-2-yl-1H-imidazol-2-yl)benzamide] results in increased expression of STARD10 mRNA (PMID 27188386)
- [NOG protein co-treated with Valproic Acid co-treated with dorsomorphin co-treated with 4-(5-benzo(1,3)dioxol-5-yl-4-pyridin-2-yl-1H-imidazol-2-yl)benzamide] results in increased expression of STAT6 mRNA (PMID 27188386)
- [NOG protein co-treated with Valproic Acid co-treated with dorsomorphin co-treated with 4-(5-benzo(1,3)dioxol-5-yl-4-pyridin-2-yl-1H-imidazol-2-yl)benzamide] results in increased expression of STC1 mRNA (PMID 27188386)
- [NOG protein co-treated with Valproic Acid co-treated with dorsomorphin co-treated with 4-(5-benzo(1,3)dioxol-5-yl-4-pyridin-2-yl-1H-imidazol-2-yl)benzamide] results in increased expression of STEAP1B mRNA (PMID 27188386)
- [NOG protein co-treated with Valproic Acid co-treated with dorsomorphin co-treated with 4-(5-benzo(1,3)dioxol-5-yl-4-pyridin-2-yl-1H-imidazol-2-yl)benzamide] results in increased expression of STEAP1 mRNA (PMID 27188386)
- [NOG protein co-treated with Valproic Acid co-treated with dorsomorphin co-treated with 4-(5-benzo(1,3)dioxol-5-yl-4-pyridin-2-yl-1H-imidazol-2-yl)benzamide] results in increased expression of STEAP2 mRNA (PMID 27188386)
- [NOG protein co-treated with Valproic Acid co-treated with dorsomorphin co-treated with 4-(5-benzo(1,3)dioxol-5-yl-4-pyridin-2-yl-1H-imidazol-2-yl)benzamide] results in increased expression of STEAP3 mRNA (PMID 27188386)
- [NOG protein co-treated with Valproic Acid co-treated with dorsomorphin co-treated with 4-(5-benzo(1,3)dioxol-5-yl-4-pyridin-2-yl-1H-imidazol-2-yl)benzamide] results in increased expression of STK17A mRNA (PMID 27188386)
- [NOG protein co-treated with Valproic Acid co-treated with dorsomorphin co-treated with 4-(5-benzo(1,3)dioxol-5-yl-4-pyridin-2-yl-1H-imidazol-2-yl)benzamide] results in increased expression of STMN2 mRNA (PMID 27188386)
- [NOG protein co-treated with Valproic Acid co-treated with dorsomorphin co-treated with 4-(5-benzo(1,3)dioxol-5-yl-4-pyridin-2-yl-1H-imidazol-2-yl)benzamide] results in increased expression of STOML3 mRNA (PMID 27188386)
- [NOG protein co-treated with Valproic Acid co-treated with dorsomorphin co-treated with 4-(5-benzo(1,3)dioxol-5-yl-4-pyridin-2-yl-1H-imidazol-2-yl)benzamide] results in increased expression of STRA6 mRNA (PMID 27188386)
- [NOG protein co-treated with Valproic Acid co-treated with dorsomorphin co-treated with 4-(5-benzo(1,3)dioxol-5-yl-4-pyridin-2-yl-1H-imidazol-2-yl)benzamide] results in increased expression of STS mRNA (PMID 27188386)
- [NOG protein co-treated with Valproic Acid co-treated with dorsomorphin co-treated with 4-(5-benzo(1,3)dioxol-5-yl-4-pyridin-2-yl-1H-imidazol-2-yl)benzamide] results in increased expression of STT3B mRNA (PMID 27188386)
- [NOG protein co-treated with Valproic Acid co-treated with dorsomorphin co-treated with 4-(5-benzo(1,3)dioxol-5-yl-4-pyridin-2-yl-1H-imidazol-2-yl)benzamide] results in increased expression of STX17 mRNA (PMID 27188386)
- [NOG protein co-treated with Valproic Acid co-treated with dorsomorphin co-treated with 4-(5-benzo(1,3)dioxol-5-yl-4-pyridin-2-yl-1H-imidazol-2-yl)benzamide] results in increased expression of STXBP5L mRNA (PMID 27188386)
- [NOG protein co-treated with Valproic Acid co-treated with dorsomorphin co-treated with 4-(5-benzo(1,3)dioxol-5-yl-4-pyridin-2-yl-1H-imidazol-2-yl)benzamide] results in increased expression of STXBP6 mRNA (PMID 27188386)
- [NOG protein co-treated with Valproic Acid co-treated with dorsomorphin co-treated with 4-(5-benzo(1,3)dioxol-5-yl-4-pyridin-2-yl-1H-imidazol-2-yl)benzamide] results in increased expression of STYK1 mRNA (PMID 27188386)
- [NOG protein co-treated with Valproic Acid co-treated with dorsomorphin co-treated with 4-(5-benzo(1,3)dioxol-5-yl-4-pyridin-2-yl-1H-imidazol-2-yl)benzamide] results in increased expression of SUCLG1 mRNA (PMID 27188386)
- [NOG protein co-treated with Valproic Acid co-treated with dorsomorphin co-treated with 4-(5-benzo(1,3)dioxol-5-yl-4-pyridin-2-yl-1H-imidazol-2-yl)benzamide] results in increased expression of SULT1A1 mRNA (PMID 27188386)
- [NOG protein co-treated with Valproic Acid co-treated with dorsomorphin co-treated with 4-(5-benzo(1,3)dioxol-5-yl-4-pyridin-2-yl-1H-imidazol-2-yl)benzamide] results in increased expression of SULT1C2 mRNA (PMID 27188386)
- [NOG protein co-treated with Valproic Acid co-treated with dorsomorphin co-treated with 4-(5-benzo(1,3)dioxol-5-yl-4-pyridin-2-yl-1H-imidazol-2-yl)benzamide] results in increased expression of SUMF1 mRNA (PMID 27188386)
- [NOG protein co-treated with Valproic Acid co-treated with dorsomorphin co-treated with 4-(5-benzo(1,3)dioxol-5-yl-4-pyridin-2-yl-1H-imidazol-2-yl)benzamide] results in increased expression of SUSD3 mRNA (PMID 27188386)
- [NOG protein co-treated with Valproic Acid co-treated with dorsomorphin co-treated with 4-(5-benzo(1,3)dioxol-5-yl-4-pyridin-2-yl-1H-imidazol-2-yl)benzamide] results in increased expression of SVEP1 mRNA (PMID 27188386)
- [NOG protein co-treated with Valproic Acid co-treated with dorsomorphin co-treated with 4-(5-benzo(1,3)dioxol-5-yl-4-pyridin-2-yl-1H-imidazol-2-yl)benzamide] results in increased expression of SVIP mRNA (PMID 27188386)
- [NOG protein co-treated with Valproic Acid co-treated with dorsomorphin co-treated with 4-(5-benzo(1,3)dioxol-5-yl-4-pyridin-2-yl-1H-imidazol-2-yl)benzamide] results in increased expression of SWAP70 mRNA (PMID 27188386)
- [NOG protein co-treated with Valproic Acid co-treated with dorsomorphin co-treated with 4-(5-benzo(1,3)dioxol-5-yl-4-pyridin-2-yl-1H-imidazol-2-yl)benzamide] results in increased expression of SYBU mRNA (PMID 27188386)
- [NOG protein co-treated with Valproic Acid co-treated with dorsomorphin co-treated with 4-(5-benzo(1,3)dioxol-5-yl-4-pyridin-2-yl-1H-imidazol-2-yl)benzamide] results in increased expression of SYDE2 mRNA (PMID 27188386)
- [NOG protein co-treated with Valproic Acid co-treated with dorsomorphin co-treated with 4-(5-benzo(1,3)dioxol-5-yl-4-pyridin-2-yl-1H-imidazol-2-yl)benzamide] results in increased expression of SYK mRNA (PMID 27188386)
- [NOG protein co-treated with Valproic Acid co-treated with dorsomorphin co-treated with 4-(5-benzo(1,3)dioxol-5-yl-4-pyridin-2-yl-1H-imidazol-2-yl)benzamide] results in increased expression of SYNE1 mRNA (PMID 27188386)
- [NOG protein co-treated with Valproic Acid co-treated with dorsomorphin co-treated with 4-(5-benzo(1,3)dioxol-5-yl-4-pyridin-2-yl-1H-imidazol-2-yl)benzamide] results in increased expression of SYNE3 mRNA (PMID 27188386)
- [NOG protein co-treated with Valproic Acid co-treated with dorsomorphin co-treated with 4-(5-benzo(1,3)dioxol-5-yl-4-pyridin-2-yl-1H-imidazol-2-yl)benzamide] results in increased expression of SYNJ1 mRNA (PMID 27188386)
- [NOG protein co-treated with Valproic Acid co-treated with dorsomorphin co-treated with 4-(5-benzo(1,3)dioxol-5-yl-4-pyridin-2-yl-1H-imidazol-2-yl)benzamide] results in increased expression of SYNJ2 mRNA (PMID 27188386)
- [NOG protein co-treated with Valproic Acid co-treated with dorsomorphin co-treated with 4-(5-benzo(1,3)dioxol-5-yl-4-pyridin-2-yl-1H-imidazol-2-yl)benzamide] results in increased expression of SYNPO mRNA (PMID 27188386)
- [NOG protein co-treated with Valproic Acid co-treated with dorsomorphin co-treated with 4-(5-benzo(1,3)dioxol-5-yl-4-pyridin-2-yl-1H-imidazol-2-yl)benzamide] results in increased expression of SYNPR mRNA (PMID 27188386)
- [NOG protein co-treated with Valproic Acid co-treated with dorsomorphin co-treated with 4-(5-benzo(1,3)dioxol-5-yl-4-pyridin-2-yl-1H-imidazol-2-yl)benzamide] results in increased expression of SYT13 mRNA (PMID 27188386)
- [NOG protein co-treated with Valproic Acid co-treated with dorsomorphin co-treated with 4-(5-benzo(1,3)dioxol-5-yl-4-pyridin-2-yl-1H-imidazol-2-yl)benzamide] results in increased expression of SYT14 mRNA (PMID 27188386)
- [NOG protein co-treated with Valproic Acid co-treated with dorsomorphin co-treated with 4-(5-benzo(1,3)dioxol-5-yl-4-pyridin-2-yl-1H-imidazol-2-yl)benzamide] results in increased expression of SYT4 mRNA (PMID 27188386)
- [NOG protein co-treated with Valproic Acid co-treated with dorsomorphin co-treated with 4-(5-benzo(1,3)dioxol-5-yl-4-pyridin-2-yl-1H-imidazol-2-yl)benzamide] results in increased expression of SYT7 mRNA (PMID 27188386)
- [NOG protein co-treated with Valproic Acid co-treated with dorsomorphin co-treated with 4-(5-benzo(1,3)dioxol-5-yl-4-pyridin-2-yl-1H-imidazol-2-yl)benzamide] results in increased expression of SYTL4 mRNA (PMID 27188386)
- [NOG protein co-treated with Valproic Acid co-treated with dorsomorphin co-treated with 4-(5-benzo(1,3)dioxol-5-yl-4-pyridin-2-yl-1H-imidazol-2-yl)benzamide] results in increased expression of TAC3 mRNA (PMID 27188386)
- [NOG protein co-treated with Valproic Acid co-treated with dorsomorphin co-treated with 4-(5-benzo(1,3)dioxol-5-yl-4-pyridin-2-yl-1H-imidazol-2-yl)benzamide] results in increased expression of TACC1 mRNA (PMID 27188386)
- [NOG protein co-treated with Valproic Acid co-treated with dorsomorphin co-treated with 4-(5-benzo(1,3)dioxol-5-yl-4-pyridin-2-yl-1H-imidazol-2-yl)benzamide] results in increased expression of TACSTD2 mRNA (PMID 27188386)
- [NOG protein co-treated with Valproic Acid co-treated with dorsomorphin co-treated with 4-(5-benzo(1,3)dioxol-5-yl-4-pyridin-2-yl-1H-imidazol-2-yl)benzamide] results in increased expression of TAF1D mRNA (PMID 27188386)
- [NOG protein co-treated with Valproic Acid co-treated with dorsomorphin co-treated with 4-(5-benzo(1,3)dioxol-5-yl-4-pyridin-2-yl-1H-imidazol-2-yl)benzamide] results in increased expression of TAFA2 mRNA (PMID 27188386)
- [NOG protein co-treated with Valproic Acid co-treated with dorsomorphin co-treated with 4-(5-benzo(1,3)dioxol-5-yl-4-pyridin-2-yl-1H-imidazol-2-yl)benzamide] results in increased expression of TAFA4 mRNA (PMID 27188386)
- [NOG protein co-treated with Valproic Acid co-treated with dorsomorphin co-treated with 4-(5-benzo(1,3)dioxol-5-yl-4-pyridin-2-yl-1H-imidazol-2-yl)benzamide] results in increased expression of TAGLN2 mRNA (PMID 27188386)
- [NOG protein co-treated with Valproic Acid co-treated with dorsomorphin co-treated with 4-(5-benzo(1,3)dioxol-5-yl-4-pyridin-2-yl-1H-imidazol-2-yl)benzamide] results in increased expression of TALDO1 mRNA (PMID 27188386)
- [NOG protein co-treated with Valproic Acid co-treated with dorsomorphin co-treated with 4-(5-benzo(1,3)dioxol-5-yl-4-pyridin-2-yl-1H-imidazol-2-yl)benzamide] results in increased expression of TANC1 mRNA (PMID 27188386)
- [NOG protein co-treated with Valproic Acid co-treated with dorsomorphin co-treated with 4-(5-benzo(1,3)dioxol-5-yl-4-pyridin-2-yl-1H-imidazol-2-yl)benzamide] results in increased expression of TANC2 mRNA (PMID 27188386)
- [NOG protein co-treated with Valproic Acid co-treated with dorsomorphin co-treated with 4-(5-benzo(1,3)dioxol-5-yl-4-pyridin-2-yl-1H-imidazol-2-yl)benzamide] results in increased expression of TAOK3 mRNA (PMID 27188386)
- [NOG protein co-treated with Valproic Acid co-treated with dorsomorphin co-treated with 4-(5-benzo(1,3)dioxol-5-yl-4-pyridin-2-yl-1H-imidazol-2-yl)benzamide] results in increased expression of TARS1 mRNA (PMID 27188386)
- [NOG protein co-treated with Valproic Acid co-treated with dorsomorphin co-treated with 4-(5-benzo(1,3)dioxol-5-yl-4-pyridin-2-yl-1H-imidazol-2-yl)benzamide] results in increased expression of TASP1 mRNA (PMID 27188386)
- [NOG protein co-treated with Valproic Acid co-treated with dorsomorphin co-treated with 4-(5-benzo(1,3)dioxol-5-yl-4-pyridin-2-yl-1H-imidazol-2-yl)benzamide] results in increased expression of TBC1D1 mRNA (PMID 27188386)
- [NOG protein co-treated with Valproic Acid co-treated with dorsomorphin co-treated with 4-(5-benzo(1,3)dioxol-5-yl-4-pyridin-2-yl-1H-imidazol-2-yl)benzamide] results in increased expression of TBC1D2 mRNA (PMID 27188386)
- [NOG protein co-treated with Valproic Acid co-treated with dorsomorphin co-treated with 4-(5-benzo(1,3)dioxol-5-yl-4-pyridin-2-yl-1H-imidazol-2-yl)benzamide] results in increased expression of TBC1D4 mRNA (PMID 27188386)
- [NOG protein co-treated with Valproic Acid co-treated with dorsomorphin co-treated with 4-(5-benzo(1,3)dioxol-5-yl-4-pyridin-2-yl-1H-imidazol-2-yl)benzamide] results in increased expression of TBC1D8B mRNA (PMID 27188386)
- [NOG protein co-treated with Valproic Acid co-treated with dorsomorphin co-treated with 4-(5-benzo(1,3)dioxol-5-yl-4-pyridin-2-yl-1H-imidazol-2-yl)benzamide] results in increased expression of TBX15 mRNA (PMID 27188386)
- [NOG protein co-treated with Valproic Acid co-treated with dorsomorphin co-treated with 4-(5-benzo(1,3)dioxol-5-yl-4-pyridin-2-yl-1H-imidazol-2-yl)benzamide] results in increased expression of TBX2 mRNA (PMID 27188386)
- [NOG protein co-treated with Valproic Acid co-treated with dorsomorphin co-treated with 4-(5-benzo(1,3)dioxol-5-yl-4-pyridin-2-yl-1H-imidazol-2-yl)benzamide] results in increased expression of TBX3 mRNA (PMID 27188386)
- [NOG protein co-treated with Valproic Acid co-treated with dorsomorphin co-treated with 4-(5-benzo(1,3)dioxol-5-yl-4-pyridin-2-yl-1H-imidazol-2-yl)benzamide] results in increased expression of TC2N mRNA (PMID 27188386)
- [NOG protein co-treated with Valproic Acid co-treated with dorsomorphin co-treated with 4-(5-benzo(1,3)dioxol-5-yl-4-pyridin-2-yl-1H-imidazol-2-yl)benzamide] results in increased expression of TCEAL2 mRNA (PMID 27188386)
- [NOG protein co-treated with Valproic Acid co-treated with dorsomorphin co-treated with 4-(5-benzo(1,3)dioxol-5-yl-4-pyridin-2-yl-1H-imidazol-2-yl)benzamide] results in increased expression of TCEAL7 mRNA (PMID 27188386)
- [NOG protein co-treated with Valproic Acid co-treated with dorsomorphin co-treated with 4-(5-benzo(1,3)dioxol-5-yl-4-pyridin-2-yl-1H-imidazol-2-yl)benzamide] results in increased expression of TCERG1L mRNA (PMID 27188386)
- [NOG protein co-treated with Valproic Acid co-treated with dorsomorphin co-treated with 4-(5-benzo(1,3)dioxol-5-yl-4-pyridin-2-yl-1H-imidazol-2-yl)benzamide] results in increased expression of TCF15 mRNA (PMID 27188386)
- [NOG protein co-treated with Valproic Acid co-treated with dorsomorphin co-treated with 4-(5-benzo(1,3)dioxol-5-yl-4-pyridin-2-yl-1H-imidazol-2-yl)benzamide] results in increased expression of TCF19 mRNA (PMID 27188386)
- [NOG protein co-treated with Valproic Acid co-treated with dorsomorphin co-treated with 4-(5-benzo(1,3)dioxol-5-yl-4-pyridin-2-yl-1H-imidazol-2-yl)benzamide] results in increased expression of TCP11L1 mRNA (PMID 27188386)
- [NOG protein co-treated with Valproic Acid co-treated with dorsomorphin co-treated with 4-(5-benzo(1,3)dioxol-5-yl-4-pyridin-2-yl-1H-imidazol-2-yl)benzamide] results in increased expression of TDH mRNA (PMID 27188386)
- [NOG protein co-treated with Valproic Acid co-treated with dorsomorphin co-treated with 4-(5-benzo(1,3)dioxol-5-yl-4-pyridin-2-yl-1H-imidazol-2-yl)benzamide] results in increased expression of TDRD5 mRNA (PMID 27188386)
- [NOG protein co-treated with Valproic Acid co-treated with dorsomorphin co-treated with 4-(5-benzo(1,3)dioxol-5-yl-4-pyridin-2-yl-1H-imidazol-2-yl)benzamide] results in increased expression of TDRD6 mRNA (PMID 27188386)
- [NOG protein co-treated with Valproic Acid co-treated with dorsomorphin co-treated with 4-(5-benzo(1,3)dioxol-5-yl-4-pyridin-2-yl-1H-imidazol-2-yl)benzamide] results in increased expression of TDRP mRNA (PMID 27188386)
- [NOG protein co-treated with Valproic Acid co-treated with dorsomorphin co-treated with 4-(5-benzo(1,3)dioxol-5-yl-4-pyridin-2-yl-1H-imidazol-2-yl)benzamide] results in increased expression of TENM1 mRNA (PMID 27188386)
- [NOG protein co-treated with Valproic Acid co-treated with dorsomorphin co-treated with 4-(5-benzo(1,3)dioxol-5-yl-4-pyridin-2-yl-1H-imidazol-2-yl)benzamide] results in increased expression of TENM2 mRNA (PMID 27188386)
- [NOG protein co-treated with Valproic Acid co-treated with dorsomorphin co-treated with 4-(5-benzo(1,3)dioxol-5-yl-4-pyridin-2-yl-1H-imidazol-2-yl)benzamide] results in increased expression of TENM4 mRNA (PMID 27188386)
- [NOG protein co-treated with Valproic Acid co-treated with dorsomorphin co-treated with 4-(5-benzo(1,3)dioxol-5-yl-4-pyridin-2-yl-1H-imidazol-2-yl)benzamide] results in increased expression of TENT5C mRNA (PMID 27188386)
- [NOG protein co-treated with Valproic Acid co-treated with dorsomorphin co-treated with 4-(5-benzo(1,3)dioxol-5-yl-4-pyridin-2-yl-1H-imidazol-2-yl)benzamide] results in increased expression of TESC mRNA (PMID 27188386)
- [NOG protein co-treated with Valproic Acid co-treated with dorsomorphin co-treated with 4-(5-benzo(1,3)dioxol-5-yl-4-pyridin-2-yl-1H-imidazol-2-yl)benzamide] results in increased expression of TES mRNA (PMID 27188386)
- [NOG protein co-treated with Valproic Acid co-treated with dorsomorphin co-treated with 4-(5-benzo(1,3)dioxol-5-yl-4-pyridin-2-yl-1H-imidazol-2-yl)benzamide] results in increased expression of TEX14 mRNA (PMID 27188386)
- [NOG protein co-treated with Valproic Acid co-treated with dorsomorphin co-treated with 4-(5-benzo(1,3)dioxol-5-yl-4-pyridin-2-yl-1H-imidazol-2-yl)benzamide] results in increased expression of TEX15 mRNA (PMID 27188386)
- [NOG protein co-treated with Valproic Acid co-treated with dorsomorphin co-treated with 4-(5-benzo(1,3)dioxol-5-yl-4-pyridin-2-yl-1H-imidazol-2-yl)benzamide] results in increased expression of TEX261 mRNA (PMID 27188386)
- [NOG protein co-treated with Valproic Acid co-treated with dorsomorphin co-treated with 4-(5-benzo(1,3)dioxol-5-yl-4-pyridin-2-yl-1H-imidazol-2-yl)benzamide] results in increased expression of TEX41 mRNA (PMID 27188386)
- [NOG protein co-treated with Valproic Acid co-treated with dorsomorphin co-treated with 4-(5-benzo(1,3)dioxol-5-yl-4-pyridin-2-yl-1H-imidazol-2-yl)benzamide] results in increased expression of TEX9 mRNA (PMID 27188386)
- [NOG protein co-treated with Valproic Acid co-treated with dorsomorphin co-treated with 4-(5-benzo(1,3)dioxol-5-yl-4-pyridin-2-yl-1H-imidazol-2-yl)benzamide] results in increased expression of TFAP2A mRNA (PMID 27188386)
- [NOG protein co-treated with Valproic Acid co-treated with dorsomorphin co-treated with 4-(5-benzo(1,3)dioxol-5-yl-4-pyridin-2-yl-1H-imidazol-2-yl)benzamide] results in increased expression of TFAP2B mRNA (PMID 27188386)
- [NOG protein co-treated with Valproic Acid co-treated with dorsomorphin co-treated with 4-(5-benzo(1,3)dioxol-5-yl-4-pyridin-2-yl-1H-imidazol-2-yl)benzamide] results in increased expression of TFAP2C mRNA (PMID 27188386)
- [NOG protein co-treated with Valproic Acid co-treated with dorsomorphin co-treated with 4-(5-benzo(1,3)dioxol-5-yl-4-pyridin-2-yl-1H-imidazol-2-yl)benzamide] results in increased expression of TFCP2L1 mRNA (PMID 27188386)
- [NOG protein co-treated with Valproic Acid co-treated with dorsomorphin co-treated with 4-(5-benzo(1,3)dioxol-5-yl-4-pyridin-2-yl-1H-imidazol-2-yl)benzamide] results in increased expression of TFEB mRNA (PMID 27188386)
- [NOG protein co-treated with Valproic Acid co-treated with dorsomorphin co-treated with 4-(5-benzo(1,3)dioxol-5-yl-4-pyridin-2-yl-1H-imidazol-2-yl)benzamide] results in increased expression of TFPI2 mRNA (PMID 27188386)
- [NOG protein co-treated with Valproic Acid co-treated with dorsomorphin co-treated with 4-(5-benzo(1,3)dioxol-5-yl-4-pyridin-2-yl-1H-imidazol-2-yl)benzamide] results in increased expression of TFR2 mRNA (PMID 27188386)
- [NOG protein co-treated with Valproic Acid co-treated with dorsomorphin co-treated with 4-(5-benzo(1,3)dioxol-5-yl-4-pyridin-2-yl-1H-imidazol-2-yl)benzamide] results in increased expression of TGFB1I1 mRNA (PMID 27188386)
- [NOG protein co-treated with Valproic Acid co-treated with dorsomorphin co-treated with 4-(5-benzo(1,3)dioxol-5-yl-4-pyridin-2-yl-1H-imidazol-2-yl)benzamide] results in increased expression of TGFB2 mRNA (PMID 27188386)
- [NOG protein co-treated with Valproic Acid co-treated with dorsomorphin co-treated with 4-(5-benzo(1,3)dioxol-5-yl-4-pyridin-2-yl-1H-imidazol-2-yl)benzamide] results in increased expression of TGM2 mRNA (PMID 27188386)
- [NOG protein co-treated with Valproic Acid co-treated with dorsomorphin co-treated with 4-(5-benzo(1,3)dioxol-5-yl-4-pyridin-2-yl-1H-imidazol-2-yl)benzamide] results in increased expression of THBS1 mRNA (PMID 27188386)
- [NOG protein co-treated with Valproic Acid co-treated with dorsomorphin co-treated with 4-(5-benzo(1,3)dioxol-5-yl-4-pyridin-2-yl-1H-imidazol-2-yl)benzamide] results in increased expression of THBS2 mRNA (PMID 27188386)
- [NOG protein co-treated with Valproic Acid co-treated with dorsomorphin co-treated with 4-(5-benzo(1,3)dioxol-5-yl-4-pyridin-2-yl-1H-imidazol-2-yl)benzamide] results in increased expression of THPO mRNA (PMID 27188386)
